# AGPAT3 (1-acyl-sn-glycerol-3-phosphate acyltransferase gamma, Q9NRZ7), Homo sapiens

Lipid metabolism enzyme curated in SwissLipids (SLP:000000823). Curated reactions: 16.

- 1-(9Z-octadecenoyl)-sn-glycero-3-phosphate + pentadecanoyl-CoA => CoA + 1-(9Z-octadecenoyl)-2-pentadecanoyl-sn-glycero-3-phosphate [RHEA:37176]
- heptadecanoyl-CoA + 1-(9Z-octadecenoyl)-sn-glycero-3-phosphate => CoA + 1-(9Z-octadecenoyl)-2-heptadecanoyl-sn-glycero-3-phosphate [RHEA:37156]
- octadecanoyl-CoA + 1-(9Z-octadecenoyl)-sn-glycero-3-phosphate => 1-(9Z-octadecenoyl)-2-octadecanoyl-sn-glycero-3-phosphate + CoA [RHEA:37148]
- 1-(9Z-octadecenoyl)-sn-glycero-3-phosphate + nonadecanoyl-CoA => 1-(9Z-octadecenoyl)-2-nonadecanoyl-sn-glycero-3-phosphate + CoA [RHEA:37596]
- 1-(9Z-octadecenoyl)-sn-glycero-3-phosphate + (5Z,8Z,11Z,14Z)-eicosatetraenoyl-CoA => 1-(9Z-octadecenoyl)-2-(5Z,8Z,11Z,14Z-eicosatetraenoyl)-sn-glycero-3-phosphate + CoA [RHEA:37444]
- 1-(9Z-octadecenoyl)-sn-glycero-3-phosphate + (9Z)-octadecenoyl-CoA => CoA + 1,2-di-(9Z-octadecenoyl)-sn-glycero-3-phosphate [RHEA:37132]
- 1-(9Z-octadecenoyl)-sn-glycero-3-phosphate + (9Z,12Z)-octadecadienoyl-CoA => CoA + 1-(9Z-octadecenoyl)-2-(9Z,12Z-octadecadienoyl)-sn-glycero-3-phosphate [RHEA:37160]
- (5Z,8Z,11Z,14Z)-eicosatetraenoyl-CoA + 1-(9Z-octadecenoyl)-sn-glycero-3-phosphocholine => CoA + 1-(9Z-octadecenoyl)-2-(5Z,8Z,11Z,14Z-eicosatetraenoyl)-sn-glycero-3-phosphocholine [RHEA:37396]
- 1-(9Z-octadecenoyl)-sn-glycero-3-phospho-1D-myo-inositol + (5Z,8Z,11Z,14Z)-eicosatetraenoyl-CoA => 1-(9Z-octadecenoyl)-2-(5Z,8Z,11Z,14Z-eicosatetraenoyl)-sn-glycero-3-phospho-1D-myo-inositol + CoA [RHEA:42217]
- (5Z,8Z,11Z,14Z)-eicosatetraenoyl-CoA + 1-(9Z-octadecenoyl)-sn-glycero-3-phospho-L-serine => 1-(9Z-octadecenoyl)-2-(5Z,8Z,11Z,14Z-eicosatetraenoyl)-sn-glycero-3-phospho-L-serine + CoA [RHEA:37380]
- (9Z)-octadecenoyl-CoA + 1-hexadecanoyl-sn-glycero-3-phosphate => CoA + 1-hexadecanoyl-2-(9Z-octadecenoyl)-sn-glycero-3-phosphate [RHEA:33188]
- 1-hexadecanoyl-sn-glycero-3-phosphate + (5Z,8Z,11Z,14Z)-eicosatetraenoyl-CoA => CoA + 1-hexadecanoyl-2-(5Z,8Z,11Z,14Z-eicosatetraenoyl)-sn-glycero-3-phosphate [RHEA:35916]
- 1-heptadecanoyl-sn-glycero-3-phosphate + (5Z,8Z,11Z,14Z)-eicosatetraenoyl-CoA => 1-heptadecanoyl-2-(5Z,8Z,11Z,14Z-eicosatetraenoyl)-sn-glycero-3-phosphate + CoA [RHEA:42221]
- (9Z)-octadecenoyl-CoA + 1-octadecanoyl-sn-glycero-3-phosphate => CoA + 1-octadecanoyl-2-(9Z-octadecenoyl)-sn-glycero-3-phosphate [RHEA:37164]
- (5Z,8Z,11Z,14Z)-eicosatetraenoyl-CoA + 1-octadecanoyl-sn-glycero-3-phosphate => 1-octadecanoyl-2-(5Z,8Z,11Z,14Z-eicosatetraenoyl)-sn-glycero-3-phosphate + CoA [RHEA:42589]
- hexadecanoyl-CoA + 1-(9Z-octadecenoyl)-sn-glycero-3-phosphate => 1-hexadecanoyl-2-(9Z-octadecenoyl)-sn-glycero-3-phosphate + CoA [RHEA:42593]